# Targets of MED2 (part 2 of 3)

Organism: Saccharomyces cerevisiae S288C
Source: Saccharomyces Genome Database

- MLC1 (YGL106W), Mlc1p: chromatin immunoprecipitation-chip, cellular response to heat
- RMD9 (YGL107C), Rmd9p: chromatin immunoprecipitation-chip, cellular response to heat
- RPS2 (YGL123W), 40S ribosomal protein uS5 RPS2: chromatin immunoprecipitation-chip, cellular response to heat
- MON1 (YGL124C), guanine nucleotide exchange factor MON1: chromatin immunoprecipitation-chip, cellular response to heat
- YIP5 (YGL161C), Yip5p: chromatin immunoprecipitation-chip, cellular response to heat
- SUT1 (YGL162W), Sut1p: chromatin immunoprecipitation-chip, cellular response to heat
- CUP2 (YGL166W), Cup2p: chromatin immunoprecipitation-chip, cellular response to heat
- NUP49 (YGL172W), FG-nucleoporin NUP49: chromatin immunoprecipitation-chip, cellular response to heat
- TOS3 (YGL179C), serine/threonine protein kinase TOS3: chromatin immunoprecipitation-chip, cellular response to heat
- STR3 (YGL184C), cystathionine beta-lyase STR3: chromatin immunoprecipitation-chip, cellular response to heat
- YGL185C, putative hydroxyacid dehydrogenase: chromatin immunoprecipitation-chip, cellular response to heat
- TPN1 (YGL186C), Tpn1p: chromatin immunoprecipitation-chip, cellular response to heat
- YGL188C-A, uncharacterized protein: chromatin immunoprecipitation-chip, cellular response to heat
- EMP24 (YGL200C), Emp24p: chromatin immunoprecipitation-chip, cellular response to heat
- KIP3 (YGL216W), tubulin-dependent ATPase KIP3: chromatin immunoprecipitation-chip, cellular response to heat
- BOL2 (YGL220W), Bol2p: chromatin immunoprecipitation-chip, cellular response to heat
- NIF3 (YGL221C), Nif3p: chromatin immunoprecipitation-chip, cellular response to heat
- OST5 (YGL226C-A), dolichyl-diphosphooligosaccharide--protein glycotransferase subunit: chromatin immunoprecipitation-chip, cellular response to heat
- VID30 (YGL227W), glucose-induced degradation complex subunit VID30: chromatin immunoprecipitation-chip, cellular response to heat
- SHE10 (YGL228W), She10p: chromatin immunoprecipitation-chip, cellular response to heat
- BRR6 (YGL247W), Brr6p: chromatin immunoprecipitation-chip, cellular response to heat
- HFM1 (YGL251C), DNA helicase: chromatin immunoprecipitation-chip, cellular response to heat
- SEC9 (YGR009C), Sec9p: chromatin immunoprecipitation-chip, cellular response to heat
- NMA2 (YGR010W), nicotinamide-nucleotide adenylyltransferase NMA2: chromatin immunoprecipitation-chip, cellular response to heat
- YGR017W, uncharacterized protein: chromatin immunoprecipitation-chip, cellular response to heat
- POP6 (YGR030C), ribonuclease P/MRP protein subunit POP6: chromatin immunoprecipitation-chip, cellular response to heat
- YGR035C, uncharacterized protein: chromatin immunoprecipitation-chip, cellular response to heat
- ACB1 (YGR037C), long-chain fatty acid transporter ACB1: chromatin immunoprecipitation-chip, cellular response to heat
- ORM1 (YGR038W), sphingolipid homeostasis protein ORM1: chromatin immunoprecipitation-chip, cellular response to heat
- YGR045C, uncharacterized protein: chromatin immunoprecipitation-chip, cellular response to heat
- TAM41 (YGR046W), putative phosphatidate cytidylyltransferase: chromatin immunoprecipitation-chip, cellular response to heat
- YGR079W, uncharacterized protein: chromatin immunoprecipitation-chip, cellular response to heat
- SLX9 (YGR081C), Slx9p: chromatin immunoprecipitation-chip, cellular response to heat
- GCD2 (YGR083C), translation initiation factor eIF2B subunit delta: chromatin immunoprecipitation-chip, cellular response to heat
- CTT1 (YGR088W), catalase T: chromatin immunoprecipitation-chip, cellular response to heat
- DRN1 (YGR093W), Drn1p: chromatin immunoprecipitation-chip, cellular response to heat
- VAS1 (YGR094W), valine--tRNA ligase: chromatin immunoprecipitation-chip, cellular response to heat
- YGR117C, uncharacterized protein: chromatin immunoprecipitation-chip, cellular response to heat
- RPS23A (YGR118W), 40S ribosomal protein uS12 RPS23A: chromatin immunoprecipitation-chip, cellular response to heat
- YGR121W-A, uncharacterized protein: chromatin immunoprecipitation-chip, cellular response to heat
- FHN1 (YGR131W), Fhn1p: chromatin immunoprecipitation-chip, cellular response to heat
- PEX4 (YGR133W), E2 ubiquitin-protein ligase peroxin 4: chromatin immunoprecipitation-chip, cellular response to heat
- VPS62 (YGR141W), Vps62p: chromatin immunoprecipitation-chip, cellular response to heat
- BTN2 (YGR142W), Btn2p: chromatin immunoprecipitation-chip, cellular response to heat
- YGR146C-A, uncharacterized protein: chromatin immunoprecipitation-chip, cellular response to heat
- CHO2 (YGR157W), phosphatidylethanolamine N-methyltransferase: chromatin immunoprecipitation-chip, cellular response to heat
- MTR3 (YGR158C), exosome non-catalytic core subunit MTR3: chromatin immunoprecipitation-chip, cellular response to heat
- RTS3 (YGR161C), Rts3p: chromatin immunoprecipitation-chip, cellular response to heat
- YGR161W-C, uncharacterized protein: chromatin immunoprecipitation-chip, cellular response to heat
- YIP1 (YGR172C), transporter YIP1: chromatin immunoprecipitation-chip, cellular response to heat
- RBG2 (YGR173W), Rbg2p: chromatin immunoprecipitation-chip, cellular response to heat
- ERG1 (YGR175C), squalene monooxygenase: chromatin immunoprecipitation-chip, cellular response to heat
- BUB1 (YGR188C), protein kinase BUB1: chromatin immunoprecipitation-chip, cellular response to heat
- TDH3 (YGR192C), glyceraldehyde-3-phosphate dehydrogenase (phosphorylating) TDH3: chromatin immunoprecipitation-chip, cellular response to heat
- SNG1 (YGR197C), Sng1p: chromatin immunoprecipitation-chip, cellular response to heat
- YPP1 (YGR198W), Ypp1p: chromatin immunoprecipitation-chip, cellular response to heat
- ADE3 (YGR204W), trifunctional formate-tetrahydrofolate ligase/methenyltetrahydrofolate cyclohydrolase/methylenetetrahydrofolate dehydrogenase ADE3: chromatin immunoprecipitation-chip, cellular response to heat
- TRX2 (YGR209C), thioredoxin TRX2: chromatin immunoprecipitation-chip, cellular response to heat
- YGR210C, uncharacterized protein: chromatin immunoprecipitation-chip, cellular response to heat
- ZPR1 (YGR211W), zinc finger-containing protein ZPR1: chromatin immunoprecipitation-chip, cellular response to heat
- SLI1 (YGR212W), N-acetyltransferase: chromatin immunoprecipitation-chip, cellular response to heat
- HSV2 (YGR223C), phosphatidylinositol-3,5-bisphosphate binding protein HSV2: chromatin immunoprecipitation-chip, cellular response to heat
- AMA1 (YGR225W), Ama1p: chromatin immunoprecipitation-chip, cellular response to heat
- YHB1 (YGR234W), flavohemoglobin: chromatin immunoprecipitation-chip, cellular response to heat
- MPC3 (YGR243W), mitochondrial pyruvate carrier: chromatin immunoprecipitation-chip, cellular response to heat
- LSC2 (YGR244C), succinate--CoA ligase (GDP-forming) subunit beta: chromatin immunoprecipitation-chip, cellular response to heat
- RIE1 (YGR250C), Rie1p: chromatin immunoprecipitation-chip, cellular response to heat
- ENO1 (YGR254W), phosphopyruvate hydratase ENO1: chromatin immunoprecipitation-chip, cellular response to heat
- MTM1 (YGR257C), Mtm1p: chromatin immunoprecipitation-chip, cellular response to heat
- FOL2 (YGR267C), GTP cyclohydrolase I: chromatin immunoprecipitation-chip, cellular response to heat
- HUA1 (YGR268C), Hua1p: chromatin immunoprecipitation-chip, cellular response to heat
- RNH70 (YGR276C), Rnh70p: chromatin immunoprecipitation-chip, cellular response to heat
- UPA1 (YGR283C), putative methyltransferase: chromatin immunoprecipitation-chip, cellular response to heat
- STE20 (YHL007C), mitogen-activated protein kinase kinase kinase kinase STE20: chromatin immunoprecipitation-chip, cellular response to heat
- SNF6 (YHL025W), Snf6p: chromatin immunoprecipitation-chip, cellular response to heat
- RIM101 (YHL027W), alkaline-responsive transcriptional regulator RIM101: chromatin immunoprecipitation-chip, cellular response to heat
- OCA5 (YHL029C), Oca5p: chromatin immunoprecipitation-chip, cellular response to heat
- YHR007C-A, uncharacterized protein: chromatin immunoprecipitation-chip, cellular response to heat
- SOD2 (YHR008C), superoxide dismutase SOD2: chromatin immunoprecipitation-chip, cellular response to heat
- RPL27A (YHR010W), 60S ribosomal protein eL27 RPL27A: chromatin immunoprecipitation-chip, cellular response to heat
- RPS27B (YHR021C), 40S ribosomal protein eS27 RPS27B: chromatin immunoprecipitation-chip, cellular response to heat
- MAS2 (YHR024C), mitochondrial-processing protease subunit alpha: chromatin immunoprecipitation-chip, cellular response to heat
- THR1 (YHR025W), homoserine kinase: chromatin immunoprecipitation-chip, cellular response to heat
- RPN1 (YHR027C), proteasome regulatory particle base subunit RPN1: chromatin immunoprecipitation-chip, cellular response to heat
- YHR033W, putative glutamate 5-kinase: chromatin immunoprecipitation-chip, cellular response to heat
- SRB2 (YHR041C), Srb2p: chromatin immunoprecipitation-chip, cellular response to heat
- NCP1 (YHR042W), NADPH--hemoprotein reductase: chromatin immunoprecipitation-chip, cellular response to heat
- YHK8 (YHR048W), Yhk8p: chromatin immunoprecipitation-chip, cellular response to heat
- CPR2 (YHR057C), peptidylprolyl isomerase CPR2: chromatin immunoprecipitation-chip, cellular response to heat
- RTC3 (YHR087W), Rtc3p: chromatin immunoprecipitation-chip, cellular response to heat
- PAL2 (YHR097C), Pal2p: chromatin immunoprecipitation-chip, cellular response to heat
- SFB3 (YHR098C), Sfb3p: chromatin immunoprecipitation-chip, cellular response to heat
- UBA4 (YHR111W), Uba4p: chromatin immunoprecipitation-chip, cellular response to heat
- COX23 (YHR116W), Cox23p: chromatin immunoprecipitation-chip, cellular response to heat
- TOM71 (YHR117W), protein channel TOM71: chromatin immunoprecipitation-chip, cellular response to heat
- MSH1 (YHR120W), mismatch repair ATPase MSH1: chromatin immunoprecipitation-chip, cellular response to heat
- CIA2 (YHR122W), iron-sulfur cluster assembly protein CIA2: chromatin immunoprecipitation-chip, cellular response to heat
- EPT1 (YHR123W), bifunctional diacylglycerol cholinephosphotransferase/ethanolaminephosphotransferase: chromatin immunoprecipitation-chip, cellular response to heat
- YHR131C, uncharacterized protein: chromatin immunoprecipitation-chip, cellular response to heat
- RPL42B (YHR141C), 60S ribosomal protein eL42 RPL42B: chromatin immunoprecipitation-chip, cellular response to heat
- CRP1 (YHR146W), Crp1p: chromatin immunoprecipitation-chip, cellular response to heat
- YAP1801 (YHR161C), Yap1801p: chromatin immunoprecipitation-chip, cellular response to heat
- THP2 (YHR167W), Thp2p: chromatin immunoprecipitation-chip, cellular response to heat
- ATG7 (YHR171W), Atg7p: chromatin immunoprecipitation-chip, cellular response to heat
- STB5 (YHR178W), Stb5p: chromatin immunoprecipitation-chip, cellular response to heat
- OYE2 (YHR179W), NADPH dehydrogenase: chromatin immunoprecipitation-chip, cellular response to heat
- GND1 (YHR183W), phosphogluconate dehydrogenase (decarboxylating) GND1: chromatin immunoprecipitation-chip, cellular response to heat
- ERG9 (YHR190W), bifunctional farnesyl-diphosphate farnesyltransferase/squalene synthase: chromatin immunoprecipitation-chip, cellular response to heat
- AIM18 (YHR198C), Aim18p: chromatin immunoprecipitation-chip, cellular response to heat
- RPS4B (YHR203C), 40S ribosomal protein eS4 RPS4B: chromatin immunoprecipitation-chip, cellular response to heat
- BAT1 (YHR208W), branched-chain-amino-acid transaminase BAT1: chromatin immunoprecipitation-chip, cellular response to heat
- PHO12 (YHR215W), acid phosphatase PHO12: chromatin immunoprecipitation-chip, cellular response to heat
- CFD1 (YIL003W), iron-sulfur cluster assembly protein CFD1: chromatin immunoprecipitation-chip, cellular response to heat
- NAS2 (YIL007C), Nas2p: chromatin immunoprecipitation-chip, cellular response to heat
- EST3 (YIL009C-A), telomerase subunit EST3: chromatin immunoprecipitation-chip, cellular response to heat
- PDR11 (YIL013C), ATP-binding cassette multidrug transporter PDR11: chromatin immunoprecipitation-chip, cellular response to heat
- FAF1 (YIL019W), Faf1p: chromatin immunoprecipitation-chip, cellular response to heat
- APQ12 (YIL040W), Apq12p: chromatin immunoprecipitation-chip, cellular response to heat
- CBR1 (YIL043C), cytochrome-b5 reductase: chromatin immunoprecipitation-chip, cellular response to heat
- PIG2 (YIL045W), putative protein phosphatase regulator PIG2: chromatin immunoprecipitation-chip, cellular response to heat
- YIL046W-A, uncharacterized protein: chromatin immunoprecipitation-chip, cellular response to heat
- SYG1 (YIL047C), Syg1p: chromatin immunoprecipitation-chip, cellular response to heat
- PCL7 (YIL050W), Pcl7p: chromatin immunoprecipitation-chip, cellular response to heat
- MMF1 (YIL051C), isoleucine biosynthesis protein MMF1: chromatin immunoprecipitation-chip, cellular response to heat
- RPL34B (YIL052C), 60S ribosomal protein eL34 RPL34B: chromatin immunoprecipitation-chip, cellular response to heat
- YIL055C, uncharacterized protein: chromatin immunoprecipitation-chip, cellular response to heat
- SNP1 (YIL061C), U1 snRNP complex subunit SNP1: chromatin immunoprecipitation-chip, cellular response to heat
- ARC15 (YIL062C), Arc15p: chromatin immunoprecipitation-chip, cellular response to heat
- YRB2 (YIL063C), Yrb2p: chromatin immunoprecipitation-chip, cellular response to heat
- RNR3 (YIL066C), ribonucleotide-diphosphate reductase subunit RNR3: chromatin immunoprecipitation-chip, cellular response to heat
- SER33 (YIL074C), phosphoglycerate dehydrogenase SER33: chromatin immunoprecipitation-chip, cellular response to heat
- RCI37 (YIL077C), Rci37p: chromatin immunoprecipitation-chip, cellular response to heat
- CAB2 (YIL083C), phosphopantothenate--cysteine ligase CAB2: chromatin immunoprecipitation-chip, cellular response to heat
- AVT7 (YIL088C), Avt7p: chromatin immunoprecipitation-chip, cellular response to heat
- UTP25 (YIL091C), rRNA-binding ribosome biosynthesis protein UTP25: chromatin immunoprecipitation-chip, cellular response to heat
- XBP1 (YIL101C), Xbp1p: chromatin immunoprecipitation-chip, cellular response to heat
- SLM1 (YIL105C), phosphatidylinositol 4,5-bisphosphate-binding protein: chromatin immunoprecipitation-chip, cellular response to heat
- YIL108W, putative metalloendopeptidase: chromatin immunoprecipitation-chip, cellular response to heat
- SDP1 (YIL113W), mitogen-activated protein kinase tyrosine protein phosphatase SDP1: chromatin immunoprecipitation-chip, cellular response to heat
- POR2 (YIL114C), putative porin POR2: chromatin immunoprecipitation-chip, cellular response to heat
- STH1 (YIL126W), RSC chromatin remodeling complex ATPase subunit STH1: chromatin immunoprecipitation-chip, cellular response to heat
- RRT14 (YIL127C), Rrt14p: chromatin immunoprecipitation-chip, cellular response to heat
- TAO3 (YIL129C), Tao3p: chromatin immunoprecipitation-chip, cellular response to heat
- RPL16A (YIL133C), 60S ribosomal protein uL13 RPL16A: chromatin immunoprecipitation-chip, cellular response to heat
- FLX1 (YIL134W), flavin adenine dinucleotide transporter FLX1: chromatin immunoprecipitation-chip, cellular response to heat
- VHS2 (YIL135C), Vhs2p: chromatin immunoprecipitation-chip, cellular response to heat
- CCT2 (YIL142W), chaperonin-containing T-complex subunit CCT2: chromatin immunoprecipitation-chip, cellular response to heat
- PAN6 (YIL145C), pantoate--beta-alanine ligase PAN6: chromatin immunoprecipitation-chip, cellular response to heat
- RRD1 (YIL153W), peptidylprolyl isomerase RRD1: chromatin immunoprecipitation-chip, cellular response to heat
- GUT2 (YIL155C), glycerol-3-phosphate dehydrogenase: chromatin immunoprecipitation-chip, cellular response to heat
- CSS1 (YIL169C), Css1p: chromatin immunoprecipitation-chip, cellular response to heat
- MPH1 (YIR002C), 3'-5' DNA helicase: chromatin immunoprecipitation-chip, cellular response to heat
- SQT1 (YIR012W), Sqt1p: chromatin immunoprecipitation-chip, cellular response to heat
- YIR016W, uncharacterized protein: chromatin immunoprecipitation-chip, cellular response to heat
- MET28 (YIR017C), Met28p: chromatin immunoprecipitation-chip, cellular response to heat
- MND2 (YIR025W), Mnd2p: chromatin immunoprecipitation-chip, cellular response to heat
- DAL3 (YIR032C), ureidoglycolate hydrolase: chromatin immunoprecipitation-chip, cellular response to heat
- OST1 (YJL002C), dolichyl-diphosphooligosaccharide--protein glycotransferase subunit OST1: chromatin immunoprecipitation-chip, cellular response to heat
- CTK2 (YJL006C), Ctk2p: chromatin immunoprecipitation-chip, cellular response to heat
- KAR2 (YJL034W), Hsp70 family ATPase KAR2: chromatin immunoprecipitation-chip, cellular response to heat
- TAD2 (YJL035C), tRNA(adenine34) deaminase: chromatin immunoprecipitation-chip, cellular response to heat
- SNX4 (YJL036W), Snx4p: chromatin immunoprecipitation-chip, cellular response to heat
- MHP1 (YJL042W), Mhp1p: chromatin immunoprecipitation-chip, cellular response to heat
- AIM22 (YJL046W), putative lipoate--protein ligase: chromatin immunoprecipitation-chip, cellular response to heat
- MTR4 (YJL050W), ATP-dependent RNA helicase MTR4: chromatin immunoprecipitation-chip, cellular response to heat
- IRC8 (YJL051W), Irc8p: chromatin immunoprecipitation-chip, cellular response to heat
- YJL052C-A, uncharacterized protein: chromatin immunoprecipitation-chip, cellular response to heat
- LOG1 (YJL055W), Log1p: chromatin immunoprecipitation-chip, cellular response to heat
- ZAP1 (YJL056C), Zap1p: chromatin immunoprecipitation-chip, cellular response to heat
- COA3 (YJL062W-A), Coa3p: chromatin immunoprecipitation-chip, cellular response to heat
- MRPL8 (YJL063C), mitochondrial 54S ribosomal protein bL17m MRPL8: chromatin immunoprecipitation-chip, cellular response to heat
- YJL068C, S-formylglutathione hydrolase: chromatin immunoprecipitation-chip, cellular response to heat
- JEM1 (YJL073W), Jem1p: chromatin immunoprecipitation-chip, cellular response to heat
- SRS2 (YJL092W), DNA helicase SRS2: chromatin immunoprecipitation-chip, cellular response to heat
- MRPL49 (YJL096W), mitochondrial 54S ribosomal protein bL21m MRPL49: chromatin immunoprecipitation-chip, cellular response to heat
- GSH1 (YJL101C), glutamate--cysteine ligase: chromatin immunoprecipitation-chip, cellular response to heat
- MEF2 (YJL102W), mitochondrial elongation factor MEF2: chromatin immunoprecipitation-chip, cellular response to heat
- YJL107C, uncharacterized protein: chromatin immunoprecipitation-chip, cellular response to heat
- NIT2 (YJL126W), deaminated glutathione amidase: chromatin immunoprecipitation-chip, cellular response to heat
- SPT10 (YJL127C), Spt10p: chromatin immunoprecipitation-chip, cellular response to heat
- RPS21B (YJL136C), 40S ribosomal protein eS21 RPS21B: chromatin immunoprecipitation-chip, cellular response to heat
- TIM17 (YJL143W), protein transporter TIM17: chromatin immunoprecipitation-chip, cellular response to heat
- FAR1 (YJL157C), cyclin-dependent protein serine/threonine kinase inhibiting protein FAR1: chromatin immunoprecipitation-chip, cellular response to heat
- HSP150 (YJL159W), heat shock protein HSP150: chromatin immunoprecipitation-chip, cellular response to heat
- SWI3 (YJL176C), Swi3p: chromatin immunoprecipitation-chip, cellular response to heat
- RPL17B (YJL177W), 60S ribosomal protein uL22 RPL17B: chromatin immunoprecipitation-chip, cellular response to heat
- ATG27 (YJL178C), Atg27p: chromatin immunoprecipitation-chip, cellular response to heat
- ATG36 (YJL185C), Atg36p: chromatin immunoprecipitation-chip, cellular response to heat
- SWE1 (YJL187C), tyrosine protein kinase SWE1: chromatin immunoprecipitation-chip, cellular response to heat
- SOP4 (YJL192C), Sop4p: chromatin immunoprecipitation-chip, cellular response to heat
- PEX2 (YJL210W), ubiquitin-protein ligase peroxin 2: chromatin immunoprecipitation-chip, cellular response to heat
- OPT1 (YJL212C), oligopeptide transporter OPT1: chromatin immunoprecipitation-chip, cellular response to heat
- YJL213W, uncharacterized protein: chromatin immunoprecipitation-chip, cellular response to heat
- IMA5 (YJL216C), oligo-1,6-glucosidase IMA5: chromatin immunoprecipitation-chip, cellular response to heat
- LSO1 (YJR005C-A), Lso1p: chromatin immunoprecipitation-chip, cellular response to heat
- POL31 (YJR006W), DNA-directed DNA polymerase delta subunit POL31: chromatin immunoprecipitation-chip, cellular response to heat
- TDH2 (YJR009C), glyceraldehyde-3-phosphate dehydrogenase (phosphorylating) TDH2: chromatin immunoprecipitation-chip, cellular response to heat
- ESS1 (YJR017C), peptidylprolyl isomerase ESS1: chromatin immunoprecipitation-chip, cellular response to heat
- TES1 (YJR019C), palmitoyl-CoA hydrolase: chromatin immunoprecipitation-chip, cellular response to heat
- BNA1 (YJR025C), 3-hydroxyanthranilate 3,4-dioxygenase: chromatin immunoprecipitation-chip, cellular response to heat
- RAV1 (YJR033C), Rav1p: chromatin immunoprecipitation-chip, cellular response to heat
- URB2 (YJR041C), ribosome biogenesis protein URB2: chromatin immunoprecipitation-chip, cellular response to heat
- NUP85 (YJR042W), Nup85p: chromatin immunoprecipitation-chip, cellular response to heat
- SSC1 (YJR045C), Hsp70 family ATPase SSC1: chromatin immunoprecipitation-chip, cellular response to heat
- TAH11 (YJR046W), Tah11p: chromatin immunoprecipitation-chip, cellular response to heat
- PTK2 (YJR059W), protein kinase PTK2: chromatin immunoprecipitation-chip, cellular response to heat
- HAM1 (YJR069C), nucleoside triphosphate pyrophosphohydrolase HAM1: chromatin immunoprecipitation-chip, cellular response to heat
- NPA3 (YJR072C), GTPase NPA3: chromatin immunoprecipitation-chip, cellular response to heat
- OPI3 (YJR073C), bifunctional phosphatidyl-N-methylethanolamine N-methyltransferase/phosphatidyl-N-dimethylethanolamine N-methyltransferase: chromatin immunoprecipitation-chip, cellular response to heat
- MOG1 (YJR074W), Ran GTPase-binding protein MOG1: chromatin immunoprecipitation-chip, cellular response to heat
- HOC1 (YJR075W), alpha-1,6-mannosyltransferase: chromatin immunoprecipitation-chip, cellular response to heat
- YJR079W, uncharacterized protein: chromatin immunoprecipitation-chip, cellular response to heat
- SOD1 (YJR104C), superoxide dismutase SOD1: chromatin immunoprecipitation-chip, cellular response to heat
- ADO1 (YJR105W), adenosine kinase: chromatin immunoprecipitation-chip, cellular response to heat
- LLP1 (YJR112W-A), dolichol-linked oligosaccharide pyrophosphatase LLP1: chromatin immunoprecipitation-chip, cellular response to heat
- YJR114W: chromatin immunoprecipitation-chip, cellular response to heat
- TDA4 (YJR116W), Tda4p: chromatin immunoprecipitation-chip, cellular response to heat
- STE24 (YJR117W), zinc metalloprotease: chromatin immunoprecipitation-chip, cellular response to heat
- JHD2 (YJR119C), histone demethylase: chromatin immunoprecipitation-chip, cellular response to heat
- DMO1 (YJR120W), Dmo1p: chromatin immunoprecipitation-chip, cellular response to heat
- RSF2 (YJR127C), Rsf2p: chromatin immunoprecipitation-chip, cellular response to heat
- SGM1 (YJR134C), Sgm1p: chromatin immunoprecipitation-chip, cellular response to heat
- HOM6 (YJR139C), homoserine dehydrogenase: chromatin immunoprecipitation-chip, cellular response to heat
- HMS2 (YJR147W), Hms2p: chromatin immunoprecipitation-chip, cellular response to heat
- BAT2 (YJR148W), branched-chain-amino-acid transaminase BAT2: chromatin immunoprecipitation-chip, cellular response to heat
- DAN4 (YJR151C), Dan4p: chromatin immunoprecipitation-chip, cellular response to heat
- DAL5 (YJR152W), allantoate permease: chromatin immunoprecipitation-chip, cellular response to heat
- MRP17 (YKL003C), mitochondrial 37S ribosomal protein bS6m MRP17: chromatin immunoprecipitation-chip, cellular response to heat
- ARC19 (YKL013C), Arc19p: chromatin immunoprecipitation-chip, cellular response to heat
- UGP1 (YKL035W), UTP glucose-1-phosphate uridylyltransferase: chromatin immunoprecipitation-chip, cellular response to heat
- AIM26 (YKL037W), Aim26p: chromatin immunoprecipitation-chip, cellular response to heat
- PTM1 (YKL039W), Ptm1p: chromatin immunoprecipitation-chip, cellular response to heat
- PRI2 (YKL045W), DNA primase subunit PRI2: chromatin immunoprecipitation-chip, cellular response to heat
- MPE1 (YKL059C), cleavage polyadenylation factor subunit MPE1: chromatin immunoprecipitation-chip, cellular response to heat
- YET1 (YKL065C), Yet1p: chromatin immunoprecipitation-chip, cellular response to heat
- YKL069W, L-methionine (R)-S-oxide reductase: chromatin immunoprecipitation-chip, cellular response to heat
- LHS1 (YKL073W), Hsp70 family chaperone LHS1: chromatin immunoprecipitation-chip, cellular response to heat
- MUD2 (YKL074C), Mud2p: chromatin immunoprecipitation-chip, cellular response to heat
- CAB3 (YKL088W), phosphopantothenoylcysteine decarboxylase complex subunit CAB3: chromatin immunoprecipitation-chip, cellular response to heat
- CWP1 (YKL096W), Cwp1p: chromatin immunoprecipitation-chip, cellular response to heat
- CWP2 (YKL096W-A), Cwp2p: chromatin immunoprecipitation-chip, cellular response to heat
- MTC2 (YKL098W), Mtc2p: chromatin immunoprecipitation-chip, cellular response to heat
- DGR2 (YKL121W), Dgr2p: chromatin immunoprecipitation-chip, cellular response to heat
- SRP21 (YKL122C), signal recognition particle subunit SRP21: chromatin immunoprecipitation-chip, cellular response to heat
- LTV1 (YKL143W), ribosome biogenesis protein LTV1: chromatin immunoprecipitation-chip, cellular response to heat
- AVT3 (YKL146W), Avt3p: chromatin immunoprecipitation-chip, cellular response to heat
- SDH1 (YKL148C), succinate dehydrogenase flavoprotein subunit SDH1: chromatin immunoprecipitation-chip, cellular response to heat
- MCR1 (YKL150W), cytochrome-b5 reductase: chromatin immunoprecipitation-chip, cellular response to heat
- GPM1 (YKL152C), phosphoglycerate mutase GPM1: chromatin immunoprecipitation-chip, cellular response to heat
- EBP2 (YKL172W), Ebp2p: chromatin immunoprecipitation-chip, cellular response to heat
- TPO5 (YKL174C), Tpo5p: chromatin immunoprecipitation-chip, cellular response to heat
- ZRT3 (YKL175W), Zn(2+) transporter ZRT3: chromatin immunoprecipitation-chip, cellular response to heat
- COY1 (YKL179C), CCAAT displacement transcription factor COY1: chromatin immunoprecipitation-chip, cellular response to heat
- MRPL13 (YKR006C), mitochondrial 54S ribosomal protein mL50 MRPL13: chromatin immunoprecipitation-chip, cellular response to heat
- MEH1 (YKR007W), Meh1p: chromatin immunoprecipitation-chip, cellular response to heat
- FPT1 (YKR011C), chromatin-associated RNAPIII regulator FPT1: chromatin immunoprecipitation-chip, cellular response to heat
- PRY2 (YKR013W), sterol-binding protein: chromatin immunoprecipitation-chip, cellular response to heat
- IRS4 (YKR019C), Irs4p: chromatin immunoprecipitation-chip, cellular response to heat
- SPO14 (YKR031C), phospholipase D: chromatin immunoprecipitation-chip, cellular response to heat
- CAF4 (YKR036C), Caf4p: chromatin immunoprecipitation-chip, cellular response to heat
- GAP1 (YKR039W), amino acid permease GAP1: chromatin immunoprecipitation-chip, cellular response to heat
- FMP46 (YKR049C), putative redox protein: chromatin immunoprecipitation-chip, cellular response to heat
- TRK2 (YKR050W), Trk2p: chromatin immunoprecipitation-chip, cellular response to heat
- CCP1 (YKR066C), cytochrome-c peroxidase: chromatin immunoprecipitation-chip, cellular response to heat
- HBS1 (YKR084C), ribosome dissociation factor GTPase HBS1: chromatin immunoprecipitation-chip, cellular response to heat
- SRP40 (YKR092C), Srp40p: chromatin immunoprecipitation-chip, cellular response to heat
- PTR2 (YKR093W), Ptr2p: chromatin immunoprecipitation-chip, cellular response to heat
- ESL2 (YKR096W), Esl2p: chromatin immunoprecipitation-chip, cellular response to heat
- PSR1 (YLL010C), phosphatase: chromatin immunoprecipitation-chip, cellular response to heat
- YEH1 (YLL012W), sterol esterase: chromatin immunoprecipitation-chip, cellular response to heat
- HIF1 (YLL022C), Hif1p: chromatin immunoprecipitation-chip, cellular response to heat
- SSA2 (YLL024C), Hsp70 family chaperone SSA2: chromatin immunoprecipitation-chip, cellular response to heat
- ISA1 (YLL027W), Fe-binding Fe/S cluster assembly protein ISA1: chromatin immunoprecipitation-chip, cellular response to heat
- RIX7 (YLL034C), putative AAA family ATPase RIX7: chromatin immunoprecipitation-chip, cellular response to heat
- UBI4 (YLL039C), ubiquitin: chromatin immunoprecipitation-chip, cellular response to heat
- FPS1 (YLL043W), Fps1p: chromatin immunoprecipitation-chip, cellular response to heat
- YLL053C, uncharacterized protein: chromatin immunoprecipitation-chip, cellular response to heat
- GTT2 (YLL060C), glutathione transferase GTT2: chromatin immunoprecipitation-chip, cellular response to heat
- AYT1 (YLL063C), acetyltransferase: chromatin immunoprecipitation-chip, cellular response to heat
- YLL066W-B, uncharacterized protein: chromatin immunoprecipitation-chip, cellular response to heat
- PML1 (YLR016C), Pml1p: chromatin immunoprecipitation-chip, cellular response to heat
- MEU1 (YLR017W), S-methyl-5-thioadenosine phosphorylase: chromatin immunoprecipitation-chip, cellular response to heat
- IRC25 (YLR021W), Irc25p: chromatin immunoprecipitation-chip, cellular response to heat
- IZH3 (YLR023C), Izh3p: chromatin immunoprecipitation-chip, cellular response to heat
- AAT2 (YLR027C), aspartate transaminase AAT2: chromatin immunoprecipitation-chip, cellular response to heat
- NFG1 (YLR042C), Nfg1p: chromatin immunoprecipitation-chip, cellular response to heat
- RPS0B (YLR048W), 40S ribosomal protein uS2 RPS0B: chromatin immunoprecipitation-chip, cellular response to heat
- FCF2 (YLR051C), Fcf2p: chromatin immunoprecipitation-chip, cellular response to heat
- ERG3 (YLR056W), C-5 sterol desaturase: chromatin immunoprecipitation-chip, cellular response to heat
- SHM2 (YLR058C), glycine hydroxymethyltransferase SHM2: chromatin immunoprecipitation-chip, cellular response to heat
- BMT6 (YLR063W), 25S rRNA (uracil2843-N3)-methyltransferase: chromatin immunoprecipitation-chip, cellular response to heat
- SPC3 (YLR066W), signal peptidase complex subunit SPC3: chromatin immunoprecipitation-chip, cellular response to heat
- XYL2 (YLR070C), D-xylulose reductase XYL2: chromatin immunoprecipitation-chip, cellular response to heat
- FMP25 (YLR077W), Fmp25p: chromatin immunoprecipitation-chip, cellular response to heat
- SIC1 (YLR079W), cyclin-dependent protein serine/threonine kinase inhibiting protein SIC1: chromatin immunoprecipitation-chip, cellular response to heat
- EMP70 (YLR083C), Emp70p: chromatin immunoprecipitation-chip, cellular response to heat
- CSF1 (YLR087C), Csf1p: chromatin immunoprecipitation-chip, cellular response to heat
- GAA1 (YLR088W), GPI-anchor transamidase subunit GAA1: chromatin immunoprecipitation-chip, cellular response to heat
- XDJ1 (YLR090W), Xdj1p: chromatin immunoprecipitation-chip, cellular response to heat
- GEP5 (YLR091W), Gep5p: chromatin immunoprecipitation-chip, cellular response to heat
- IOC2 (YLR095C), Ioc2p: chromatin immunoprecipitation-chip, cellular response to heat
- CHA4 (YLR098C), Cha4p: chromatin immunoprecipitation-chip, cellular response to heat
- ICT1 (YLR099C), lysophosphatidic acid acyltransferase ICT1: chromatin immunoprecipitation-chip, cellular response to heat
- MIM2 (YLR099W-A), Mim2p: chromatin immunoprecipitation-chip, cellular response to heat
- ERG27 (YLR100W), 3-keto-steroid reductase: chromatin immunoprecipitation-chip, cellular response to heat
- YLR108C, uncharacterized protein: chromatin immunoprecipitation-chip, cellular response to heat
- CCW12 (YLR110C), Ccw12p: chromatin immunoprecipitation-chip, cellular response to heat
- HOG1 (YLR113W), mitogen-activated protein kinase HOG1: chromatin immunoprecipitation-chip, cellular response to heat
- AVL9 (YLR114C), Avl9p: chromatin immunoprecipitation-chip, cellular response to heat
- CLF1 (YLR117C), Clf1p: chromatin immunoprecipitation-chip, cellular response to heat
- YPS1 (YLR120C), aspartyl protease: chromatin immunoprecipitation-chip, cellular response to heat
- DIP2 (YLR129W), snoRNA-binding rRNA-processing protein DIP2: chromatin immunoprecipitation-chip, cellular response to heat
- ZRT2 (YLR130C), low-affinity Zn(2+) transporter ZRT2: chromatin immunoprecipitation-chip, cellular response to heat
- RKM5 (YLR137W), S-adenosylmethionine-dependent methyltransferase: chromatin immunoprecipitation-chip, cellular response to heat
- SLS1 (YLR139C), Sls1p: chromatin immunoprecipitation-chip, cellular response to heat
- PUT1 (YLR142W), proline dehydrogenase: chromatin immunoprecipitation-chip, cellular response to heat
- RNH203 (YLR154C), Rnh203p: chromatin immunoprecipitation-chip, cellular response to heat
- YLR154C-H, uncharacterized protein: chromatin immunoprecipitation-chip, cellular response to heat
- YLR156C-A, uncharacterized protein: chromatin immunoprecipitation-chip, cellular response to heat
- YLR157C-C, uncharacterized protein: chromatin immunoprecipitation-chip, cellular response to heat
- YLR159C-A, uncharacterized protein: chromatin immunoprecipitation-chip, cellular response to heat
- YLR162W, uncharacterized protein: chromatin immunoprecipitation-chip, cellular response to heat
- UPS2 (YLR168C), Ups2p: chromatin immunoprecipitation-chip, cellular response to heat
- RFX1 (YLR176C), Rfx1p: chromatin immunoprecipitation-chip, cellular response to heat
- YLR177W, uncharacterized protein: chromatin immunoprecipitation-chip, cellular response to heat
- TFS1 (YLR178C), Tfs1p: chromatin immunoprecipitation-chip, cellular response to heat
- TOS4 (YLR183C), Tos4p: chromatin immunoprecipitation-chip, cellular response to heat
- RPL37A (YLR185W), 60S ribosomal protein eL37 RPL37A: chromatin immunoprecipitation-chip, cellular response to heat

Regulator gene: YDL005C, Med2p
